Possible Homo sapiens genes, matched automatically to the figure's text: EGFR, FADD, TP53, BAX, HK2, MTOR, STAT3, GRB2, MIR520E

Caption: EGFR signaling components are affected by various miRNAs (oncogenic or tumor suppressors) in non-small cell lung cancer. Activation of the EGFR signaling pathway, including PI3K/Akt, Ras/Raf/MAPK, and Jak/STAT, stimulates inflammation, proliferative signaling, migration, angiogenesis, and invasion. These signaling pathways are controlled by different miRNAs. Binding of death ligand (e.g., TRAIL) to death receptor leads to FADD (adaptor molecule). Pro-caspase-8 activation takes place upon its binding to FADD and DISC formation (extrinsic apoptosis). Chemotherapeutic drugs, such as cisplatin, cause DNA damage and results in p53 activation (intrinsic apoptosis). Activated caspase-8 directly activates other caspases that translocate to the mitochondria promoting the Bax-Bak assembly, thus changing mitochondrial membrane permeability. Cytochrome c is then released into cytosol resulting in caspases activation leading to apoptosis. Several oncogenic and tumor suppressor miRNAs control EGFR signaling components and subsequently affect tumor growth and progression. Blue and red arrows for stimulation, dashed brown arrows for cellular effect, and red “T” for inhibition.
Paper: Cell Behavior of Non-Small Cell Lung Cancer Is at EGFR and MicroRNAs Hands. Sarah Sayed Hassanein, et al. Int J Mol Sci. 2021 Nov;22(22):12496. PMC8621388, F1
Pathway figure: Cell Behavior of Non-Small Cell Lung Cancer Is at EGFR and MicroRNAs Hands
